# Tenm2
Organism: Mus musculus
Protein name: Teneurin-2

Receptors in cell-cell communication lists:
1. Adgrl1 (Adhesion G protein-coupled receptor L1): listed by CellChatDB v2, ConnectomeDB2025; ADGRL signalling; cell-cell contact; inferred from the human pair; PMID 25728924, 34022279, 27091502, 35907405, 21724987, 24273166
2. Adgrl2 (Adhesion G protein-coupled receptor L2): listed by CellChatDB v2, ConnectomeDB2025; ADGRL signalling; cell-cell contact; inferred from the human pair; PMID 25728924, 34022279, 27091502, 35907405, 24273166
3. Adgrl3 (Adhesion G protein-coupled receptor L3): listed by CellChatDB v2, ConnectomeDB2025; ADGRL signalling; cell-cell contact; inferred from the human pair; PMID 25728924, 34022279, 27091502, 35907405, 24273166, 32358586, 36746957